Caption: The mechanism of anoikis resistance induced by SiO2-mediated pulmonary inflammation in fibroblasts. In fibroblasts exposed to SiO2, adhesion to the ECM was weakened, and detachment occurred. In addition, the prosurvival PI3K/MAPK signaling pathway was activated, which subsequently led to increased ZC3H4 expression, enhancing anoikis resistance in fibroblasts. Apoptotic resistance of fibroblasts and activation of differentiated myofibroblasts resulted in increased proliferation, migration, and collagen synthesis
Paper: A missing piece of the puzzle in pulmonary fibrosis: anoikis resistance promotes fibroblast activation. Juan Yin, et al. Cell Biosci. 2022;12:21. PMC8881884, F9
Pathway figure: Missing piece of the puzzle in pulmonary fibrosis: anoikis resistance promotes fibroblast activation
